Gamma-carboxylation of protein precursors
Signed pathway graph from Reactome. Organism: Homo sapiens.
Genes (7): F2, F7, F9, GAS6, GGCX, PROS1, PROZ

- CO2 activates or gives rise to (+) UniProt:Q14393 GAS6 subunit 31 691 31-691; F2; pro-factor X; PROS1; PROZ; F7; F9; H2O; pro-protein C; Vitamin K1 oxide
- O2 activates or gives rise to (+) UniProt:Q14393 GAS6 subunit 31 691 31-691; F2; pro-factor X; PROS1; PROZ; F7; F9; H2O; pro-protein C; Vitamin K1 oxide
- Vitamin K hydroquinone activates or gives rise to (+) UniProt:Q14393 GAS6 subunit 31 691 31-691; F2; pro-factor X; PROS1; PROZ; F7; F9; H2O; pro-protein C; Vitamin K1 oxide
- F7 activates or gives rise to (+) F7; H2O; Vitamin K1 oxide
- PROZ activates or gives rise to (+) PROZ; H2O; Vitamin K1 oxide
- F2 activates or gives rise to (+) F2; Vitamin K1 oxide; H2O
- UniProt:Q14393 GAS6 subunit 31 691 31-691 activates or gives rise to (+) UniProt:Q14393 GAS6 subunit 31 691 31-691; Vitamin K1 oxide; H2O
- GGCX activates or gives rise to (+) H2O; PROS1; F9; Vitamin K1 oxide
- F9 activates or gives rise to (+) H2O; Vitamin K1 oxide; F9
- PROS1 activates or gives rise to (+) Vitamin K1 oxide; H2O; PROS1
- pro-factor X, uncarboxylated activates or gives rise to (+) pro-factor X; Vitamin K1 oxide; H2O
- pro-protein C, uncarboxylated activates or gives rise to (+) H2O; pro-protein C; Vitamin K1 oxide